Hydrolases
Organism: Homo sapiens
Source: scConnect, family

Members (20):
1. ACHE, BCHE, CES1, DAGLA, DAGLB, ENTPD1, ENTPD2, EPHX2, FAAH, LIPE, LIPG, LTA4H, MGLL, NUDT7, OGA, PLA2G2A, PLA2G7, PLD2, PNLIP, VNN1